Relations of Homo sapiens presqualene diphosphate(3-) in Recon X, through Pathway Commons
Pathway Commons derived these pairs by rule from the database's reactions. Any PMIDs belong to those reactions, and may not test the pair.

presqualene diphosphate(3-) is produced from 2-trans,6-trans-farnesyl diphosphate(3-) [PMID 1527001, 7864626, 8509416, 11108725, 17180682]; squalene [PMID 1527001, 7864626, 8509416, 10449533].
presqualene diphosphate(3-) is used to produce 2-trans,6-trans-farnesyl diphosphate(3-) [PMID 1527001, 7864626, 8509416, 11108725, 17180682]; squalene [PMID 1527001, 7864626, 8509416, 10449533].
presqualene diphosphate(3-) reacts with Diphosphate [PMID 1527001, 7864626, 8509416, 11108725, 17180682].